Evolutionarily conserved signaling intermediate in Toll pathway, mitochondrial (gene ECSIT, UniProt Q9BQ95, HMDBP08887, locus 19p13.2); also called Protein SITPEC

Organism: Homo sapiens
Type: enzyme
Location: Nucleus; Cytoplasm; Mitochondrion
General function: Involved in oxidoreductase activity, acting on NADH or
Specific function: Adapter protein of the Toll-like and IL-1 receptor signaling pathway that is involved in the activation of NF-kappa-B via MAP3K1. Promotes proteolytic activation of MAP3K1. Involved in the BMP signaling pathway. Required for normal embryonic development. Required for efficient assembly of mitochondrial NADH:ubiquinone oxidoreductase
Domains: ECSIT (PF06239)

Associated metabolites:
NADH

References:
PMID 15489334, PMID 17344420